Relevant signaling pathway in itaconate-induced anti-inflammatory and antioxidative effects
Itaconate: A Metabolite Regulates Inflammation Response and Oxidative Stress. Ruidong Li, et al. Oxid Med Cell Longev. 2020;2020:5404780. PMC7382747, F3

The relevant signaling pathway in itaconate-induced anti-inflammatory and antioxidative effects. Itaconate is promoted in macrophages activated by stimuli like LPS via increasing CAD transcription. Increasing itaconate activates the Nrf2 pathway via alkylation Kelch-like ECH-associated protein 1 (Keap1), which induces the transcription of various Nrf2-dependent antioxidant and anti-inflammatory genes, such as HO-1 and GSH. Itaconate can also inhibit succinate dehydrogenase (SDH) and reduce ROS generation and, consequently, IL-1β secretion by activation. Itaconate promotes the transcription of activating transcription factor 3 (ATF3), which directly inhibits IκBζ expression and leads to decreasing IL-6. In addition, itaconate directly alkylates the cysteine residue 22 of GAPDH and ALDOA to inhibit glycolysis, thereby mitigating the inflammatory response.

Candidate Homo sapiens genes, from OCR of the figure and alias matching: CAD, ATF3, F3, KEAP1, GAPDH, ALDOA, IL16
Candidate Mus musculus genes, from OCR of the figure and alias matching: Cad, Atf3, F3, Keap1, Gapdh, Aldoa, Hif1a, Il16
